MAPK8IP1
Organism: Homo sapiens
Identifier: Q9UQF2
Protein name: C-Jun-amino-terminal kinase-interacting protein 1

Regulation collected from pathway and interaction resources:
MAPK8 (Mitogen-activated protein kinase 8) activates MAPK8IP1 [BEL-Large-Corpus, BioGRID, CancerCellMap, ELM, HINT, HPRD, HPRD-phos, InnateDB, IntAct, PhosphoNetworks, PhosphoPoint, PhosphoSite, SIGNOR, SPIKE, Wang, dbPTM, iPTMnet, phosphoELM; PMID 11700324, 15141161, 16527482, 16759099, 16840345, 16854050, 18286207, 23020677, 23352510, 23664880, 24900545, 29126898, 33961781, 12756254, 9733513, 15998799, 15911620, 15212693, 15314024]
MAPK9 (Mitogen-activated protein kinase 9) activates MAPK8IP1 [BEL-Large-Corpus, HINT, HPRD, InnateDB, PhosphoNetworks, PhosphoSite, REACH, RLIMS-P, SIGNOR, Sparser, Wang, iPTMnet, phosphoELM; PMID 10490659, 15998799, 33961781, 12756254, 15911620, 16195223, 15212693]
MAPK10 (Mitogen-activated protein kinase 10) acts on MAPK8IP1 [HINT, HPRD, PhosphoPoint, PhosphoSite, Wang, phosphoELM; PMID 21071223, 21316234, 23142346, 12756254, 15911620]
MAP2K7 (Dual specificity mitogen-activated protein kinase kinase 7) acts on MAPK8IP1 [BioGRID, HINT, HPRD, IntAct, PhosphoPoint, SPIKE, Wang; PMID 16840345, 10490659, 18286207, 16456539]
AKT1 (RAC-alpha serine/threonine-protein kinase) acts on MAPK8IP1 [BioGRID, HINT, HPRD, InnateDB, PhosphoPoint; PMID 12194869, 15998799, 16343492]
DUSP16 (Dual specificity protein phosphatase 16) activates MAPK8IP1 [HPRD, InnateDB, SIGNOR; PMID 12524447, 23180781, 23331499]
MAPK8IP2 (C-Jun-amino-terminal kinase-interacting protein 2) activates MAPK8IP1 [HINT, HPRD, SIGNOR; PMID 10490659, 33961781, 10629060]
INPPL1 (Phosphatidylinositol 3,4,5-trisphosphate 5-phosphatase 2) activates MAPK8IP1 [SignaLink3; PMID 18486448, 23331499]
SH3RF1 (E3 ubiquitin-protein ligase SH3RF1) activates MAPK8IP1 [SIGNOR, SignaLink3; PMID 16571722, 23331499]
EGFR (Epidermal growth factor receptor) acts on MAPK8IP1 [DOMINO, PhosphoPoint, SPIKE; PMID 16273093]
ERBB2 (Receptor tyrosine-protein kinase erbB-2) acts on MAPK8IP1 [DOMINO, PhosphoPoint, SPIKE; PMID 16273093]
MAP3K13 (Mitogen-activated protein kinase kinase kinase 13) acts on MAPK8IP1 [HPRD, PhosphoPoint; PMID 11726277]
SOCS3 (Suppressor of cytokine signaling 3) inhibits MAPK8IP1 [SPIKE; PMID 18055217]
Signalling regulators without a cited paper, each acts on MAPK8IP1: MAP3K20 [PhosphoPoint]
EGR2 (E3 SUMO-protein ligase EGR2) induces transcription of MAPK8IP1 [ExTRI, NTNU.Curated; PMID 14757751]
REST (RE1-silencing transcription factor) represses transcription of MAPK8IP1 [ENCODE-proximal, ExTRI, HOCOMOCO, JASPAR, NTNU.Curated, ReMap, DoRothEA confidence C; PMID 11585908]
Phosphorylation at Ser15 by MAPK8 [HPRD, KEA, PhosphoNetworks, PhosphoSite, SIGNOR, phosphoELM; PMID 12756254]; MAPK9 [HPRD, KEA, PhosphoNetworks, PhosphoSite, phosphoELM; PMID 12756254]; MAPK10 [HPRD, KEA, PhosphoSite, phosphoELM; PMID 12756254]
Phosphorylation at Ser29 by MAPK8 [HPRD, KEA, PhosphoNetworks, PhosphoSite, SIGNOR, phosphoELM; PMID 12756254]; MAPK9 [HPRD, KEA, PhosphoNetworks, PhosphoSite, phosphoELM; PMID 12756254]; MAPK10 [HPRD, KEA, PhosphoSite, phosphoELM; PMID 12756254]
Phosphorylation at Thr103 by MAPK9 [BEL-Large-Corpus, HPRD, KEA, PhosphoSite, REACH, RLIMS-P, SIGNOR, Sparser, phosphoELM; PMID 12756254, 15911620, 15212693, 15998799]; MAPK8 [BEL-Large-Corpus, HPRD, KEA, PhosphoNetworks, PhosphoSite, SIGNOR, dbPTM, phosphoELM; PMID 12756254, 15911620, 15212693]; MAPK10 [KEA; PMID 12756254, 15911620]
Phosphorylation at Ser197 by MAPK8 [HPRD, KEA, PhosphoNetworks, PhosphoSite, SIGNOR, phosphoELM; PMID 12756254]; MAPK9 [HPRD, KEA, PhosphoSite, phosphoELM; PMID 12756254]; MAPK10 [HPRD, KEA, PhosphoSite, phosphoELM; PMID 12756254]
Phosphorylation at Thr205 by MAPK8 [HPRD, KEA, PhosphoNetworks, PhosphoSite, SIGNOR, dbPTM, phosphoELM; PMID 12756254]; MAPK9 [HPRD, KEA, PhosphoNetworks, PhosphoSite, phosphoELM; PMID 12756254]; MAPK10 [HPRD, KEA, PhosphoSite, phosphoELM; PMID 12756254]
Phosphorylation at Thr284 by MAPK8 [HPRD, KEA, PhosphoNetworks, PhosphoSite, phosphoELM; PMID 12756254]; MAPK9 [HPRD, KEA, PhosphoNetworks, PhosphoSite, phosphoELM; PMID 12756254]; MAPK10 [HPRD, KEA, PhosphoSite, phosphoELM; PMID 12756254]
Phosphorylation at Ser341 by MAPK8 [HPRD, KEA, PhosphoNetworks, PhosphoSite, phosphoELM; PMID 12756254]; MAPK9 [HPRD, KEA, PhosphoNetworks, PhosphoSite, phosphoELM; PMID 12756254]; MAPK10 [HPRD, KEA, PhosphoSite, phosphoELM; PMID 12756254]
Phosphorylation at Ser421 by MAPK8 [HPRD, KEA, PhosphoSite, SIGNOR, phosphoELM; PMID 12756254]; MAPK9 [HPRD, KEA, PhosphoSite, phosphoELM; PMID 12756254]; MAPK10 [HPRD, KEA, PhosphoSite, phosphoELM; PMID 12756254]
Binding partners, no direction known: ARHGEF1 [CA1, Cui2007, Wang; PMID 10574993]; ITGB3 [DOMINO, SPIKE; PMID 12606711]; KLC1 [CA1, Cui2007, HPRD, InnateDB, Wang; PMID 11238452, 11907332, 12893827, 19491104]; LRP1 [HINT, HPRD, Lit-BM-17; PMID 10827173, 20205790]; LRP2 [HINT, HPRD, Lit-BM-17, SPIKE; PMID 10827173, 12508107, 16713569]; MAP3K11 [HINT, HPRD, Wang; PMID 10490659, 23172226, 16456539]; MAP3K7 [HINT, HPRD, IntAct, SPIKE; PMID 16840345, 17709393, 18286207]; MAPK8IP1 [HINT, HPRD; PMID 10490659, 16456539, 18286207, 35173330]; MAPK8IP3 [HINT, HPRD; PMID 10629060, 33961781, 16456539]; PAX2 [CancerCellMap, Cui2007, HPRD, Wang; PMID 11700324]; POFUT1 [Cui2007, Wang]; RECQL5 [HPRD, SPIKE; PMID 16169070]

Intercellular roles and location: intracellular
SIGNOR pathways: SAPK/JNK Signaling
SignaLink pathways: Receptor tyrosine kinase